EC 4.2.1.177: (2S)-3-sulfopropanediol dehydratase (BRENDA)
MetaCyc pathways: 3-sulfopropanediol degradation II

Protein in Klebsiella oxytoca: hpfG (A0A318FL05) [Liu 2020]
Natural substrates and products in Klebsiella oxytoca: (2S)-2,3-dihydroxypropane-1-sulfonate -> 3-sulfopropionaldehyde + H2O [Liu 2020]
Activators (+) in Klebsiella oxytoca: the enzyme can be activated by anaerobically reconstituted alcohol dehydrogenase HpfH [Liu 2020]
KM in Klebsiella oxytoca: 5 mM for (2S)-2,3-dihydroxypropane-1-sulfonate (at pH 7.5 and 25°C) [Liu 2020]
kcat in Klebsiella oxytoca: 130 s-1 for (2S)-2,3-dihydroxypropane-1-sulfonate (at pH 7.5 and 25°C) [Liu 2020]
kcat/KM in Klebsiella oxytoca: 26 mM-1 s-1 for (2S)-2,3-dihydroxypropane-1-sulfonate (at pH 7.5 and 25°C) [Liu 2020]
Cloning in Klebsiella oxytoca: expressed in Escherichia coli BL21(DE3) cells [Liu 2020]
Purification in Klebsiella oxytoca: Talon Co2+ column chromatography [Liu 2020]
Names used in Klebsiella oxytoca: (S)-DHPS-dehydratase [Liu 2020]; hpfG [Liu 2020]

References:
[Liu 2020] Liu, J.; Wei, Y.; Lin, L.; Teng, L.; Yin, J.; Lu, Q.; Chen, J.; Zheng, Y.; Li, Y.; Xu, R.; Zhai, W.; Liu, Y.; Liu, Y.; Cao, P.; Ang, E.; Zhao, H.; Yuchi, Z.; Zhang, Y. Two radical-dependent mechanisms for anaerobic degradation of the globally abundant organosulfur compound dihydroxypropanesulfonate (2020), Proc. Natl. Acad. Sci. USA, 117, 15599-15608 .